L-isoleucine biosynthesis in Rhodococcus opacus (strain B4)

Class: Amino-acid biosynthesis

Sub-pathway: L-isoleucine from 2-oxobutanoate
Step 2 of 4: Ketol-acid reductoisomerase (NADP(+)), gene ilvC (ROP_65410), UniProt C1B2M1, EC 1.1.1.86
  (2R)-2,3-dihydroxy-3-methylbutanoate + NADP(+) = (2S)-2-acetolactate + NADPH + H(+) [RHEA:22068]
  (2R,3R)-2,3-dihydroxy-3-methylpentanoate + NADP(+) = (S)-2-ethyl-2-hydroxy-3-oxobutanoate + NADPH + H(+) [RHEA:13493]
  Cofactors: Mg(2+)
  Function: Involved in the biosynthesis of branched-chain amino acids (BCAA). Catalyzes an alkyl-migration followed by a ketol-acid reduction of (S)-2-acetolactate (S2AL) to yield (R)-2,3-dihydroxy-isovalerate. In the isomerase reaction, S2AL is rearranged via a Mg-dependent methyl migration to produce 3-hydroxy-3-methyl-2-ketobutyrate (HMKB). In the reductase reaction, this 2-ketoacid undergoes a metal-dependent reduction by NADPH to yield (R)-2,3-dihydroxy-isovalerate.
  Evidence for the pathway: by sequence model
